MAGEH1: innate immunity interactions
Curated in InnateDB. Organism: Homo sapiens.

APP interacts with MAGEH1 (physical association). protein array, PMID 21832049